Uroporphyrinogen decarboxylase (hemE, b3997, UniProt P29680); also called UPD, URO-D

Organism: Escherichia coli K-12 MG1655
EC: 4.1.1.37
Location: Cytoplasm (Probable)
General function: Involved in uroporphyrinogen decarboxylase activity
Specific function: Catalyzes the decarboxylation of four acetate groups of uroporphyrinogen-III to yield coproporphyrinogen-III

Metabolites
Carbon dioxide; Coproporphyrin III; Coproporphyrinogen I; Coproporphyrinogen III; Hydrogen ion; Uroporphyrinogen I; Uroporphyrinogen III

Gene Ontology
Function: carbon-carbon lyase activity; carboxy-lyase activity; catalytic activity; lyase activity; uroporphyrinogen decarboxylase activity
Process: metabolic process; nitrogen compound metabolic process; porphyrin biosynthetic process; porphyrin metabolic process; tetrapyrrole metabolic process

References
PMID 8265357, PMID 9278503, PMID 16738553, PMID 8224882